Text mining of the figure suggests these Homo sapiens genes: CCNG2, TP53, CDC34, CDKN2A, FANCG, RBBP8, CCNE2, RB1, ATR

Caption: Bayesian network fits for wildtype data for cycle checkpoint II pathway using (a) Minimum Spanning Tree algorithm (maximum indegree of 1). (b) Bayesian Information Criterion (maximum indegree of 2).
Paper: A Hypothesis Test for Equality of Bayesian Network Models. Anthony Almudevar. EURASIP J Bioinform Syst Biol. 2010;2010(1):947564-947564. PMC3171365, F3
Pathway figure: Bayesian network fits for wildtype data for cycle checkpoint II pathway using (a) Minimum Spanning Tree algorithm (maximum indegree of 1)
